A drug group

The drug group described above: Patiromer
KEGG drug group DG02805

## Members
  D10148  Patiromer (USAN)
  D10149  Patiromer calcium (USAN)
  D11037  Patiromer sorbitex calcium (JAN/USAN)  <JP/US>

## Comment
  ATC code: V03AE09
